# epoxide hydrolase 4
KEGG ortholog K22369
Symbol: EPHX4
EC: 3.3.-.-

[Pathways]
- Chemical carcinogenesis - receptor activation (map05207)
- Chemical carcinogenesis - reactive oxygen species (map05208)

[Functional classification]
- KEGG Orthology (KO) > Brite Hierarchies > Protein families: metabolism > Peptidases and inhibitors
- Peptidases and inhibitors > Serine peptidases > Family S33

[Genes in model organisms]
- Homo sapiens (human): EPHX4
- Mus musculus (house mouse): Ephx4
- Rattus norvegicus (rat): Ephx4
- Danio rerio (zebrafish): ephx4, unm_sa33314

[References]
- Decker M et al. EH3 (ABHD9): the first member of a new epoxide hydrolase family with high activity for fatty acid epoxides. J Lipid Res 53:2038-45 (2012) doi:10.1194/jlr.M024448
